Pathway: coenzyme A biosynthesis
Organism: Streptomyces avermitilis (strain ATCC 31267 / DSM 46492 / JCM 5070 / NBRC 14893 / NCIMB 12804 / NRRL 8165 / MA-4680)

Class: Cofactor biosynthesis

Sub-pathway: CoA from (R)-pantothenate
Step 1 of 5: Pantothenate kinase, gene coaA (SAV_4961), UniProt Q82DL5, EC 2.7.1.33
  (R)-pantothenate + ATP = (R)-4'-phosphopantothenate + ADP + H(+) [RHEA:16373]
  Location: Cytoplasm
  Evidence for the pathway: by sequence model
Step 1 of 5: Type III pantothenate kinase, gene coaX (SAV_4690), UniProt Q82EC5, EC 2.7.1.33
  (R)-pantothenate + ATP = (R)-4'-phosphopantothenate + ADP + H(+) [RHEA:16373]
  Cofactors: NH4(+), K(+)
  Location: Cytoplasm
  Evidence for the pathway: by sequence model
Step 4 of 5: Phosphopantetheine adenylyltransferase, gene coaD (SAV_2669), UniProt Q82JT5, EC 2.7.7.3
  (R)-4'-phosphopantetheine + ATP + H(+) = 3'-dephospho-CoA + diphosphate [RHEA:19801]
  Cofactors: Mg(2+)
  Location: Cytoplasm
  Function: Reversibly transfers an adenylyl group from ATP to 4'-phosphopantetheine, yielding dephospho-CoA (dPCoA) and pyrophosphate.
  Evidence for the pathway: by sequence model
Step 5 of 5: Dephospho-CoA kinase, gene coaE (SAV_6235), UniProt Q82A24, EC 2.7.1.24
  3'-dephospho-CoA + ATP = ADP + CoA + H(+) [RHEA:18245]
  Location: Cytoplasm
  Evidence for the pathway: by sequence model
